Dicobalt edetate (INN)
KEGG drug D07935

[Properties]
- Formula: C10H12CoN2O8. Co
- Exact mass: 405.9258
- Mol weight: 406.08

[Efficacy]
- Antidote, Chelating agent (metal)

[Interactions]
- DDI search

[Class]
- Vitamin and mineral
- DG01692  Chelator

[Classification]
- Anatomical Therapeutic Chemical (ATC) classification > V VARIOUS > V03 ALL OTHER THERAPEUTIC PRODUCTS > V03A ALL OTHER THERAPEUTIC PRODUCTS > V03AB Antidotes > V03AB03 Edetates
- Drug groups > Vitamin and mineral > DG01692  Chelator > DG01152  Edetate

[Comment]
- ATC code: V03AB03
- Chemical structure group: DG01152
- Product (DG01152): D03943<JP/US>

[Cross-references]
- CAS: 36499-65-7
- PubChem: 96024630
